Hedgehog signaling pathway
Organism: Bos taurus. WikiPathways WP1022.
This pathway was inferred from Homo sapiens pathway WP47 with a 100.0% conversion rate.
Classified as: Hedgehog signaling pathway

The Hedgehog family of proteins are signaling proteins that are crucial for a number of physiological processes including morphogenesis during development. In adult organisms, it is also involved in the regulation of theca cell development in growing follicles and in regulating the development and function of the somatic cells of the testis. Vertebrates are known to have 3 Hedgehog genes, which show different spatio-temporal expression patterns and perform specialized functions. These are - Desert hedgehog (Dhh), Indian hedgehog (Ihh), and Sonic hedgehog (Shh). The Patched (PTCH) proteins (Patched 1 and Patched 2 - PTCH1 and PTCH2) serve as receptors for the Hedgehog proteins. In the 'off' state, PTCH receptors inhibit the Smo protein by mechanism(s) which are still not understood completely. In this state, the Gli2/3 Zn-finger transcription factors are phosphorylated and processed in a proteasome-dependent manner to generate a transcriptionally repressor form. SUFU, a cytoplasmic protein, was also found to interact with all the three Gli proteins resulting in the repression of its transcriptional activity. In the 'Signaling cell', which is the cell which secretes the Hedgehog proteins, an active ligand is produced following processing of the precursor Hedgehog protein. This processing involves autocleavage by the catalytic domain and bi-lipidation (cholesterol moiety at C-terminus and palmitate at the N-terminus) of the Hedgehog protein. These active ligands travel to the 'responding cell' via interactions with glypicans and megalin. On the responding cell, the active ligand interacts with PATCHED 1 (PTCH1) and PATCHED 2 (PTCH2), which results in the activation and translocation of Smoothed (Smo) to the cilium(plasma membrane in Drosophila). Activation of Smo results in the inhibition of Gli proteolysis and the production of the transcriptional repressor form. This might also promote the formation of the transcription activator form of the protein. The G-protein coupled receptor kinase-2 enhances the association between β-arrestin 2 and Smo probably by phosphorylating Smo. The two proteins also mediates increased internalization of Smo in a clathrin- dependent process and increased Hedgehog signaling. Kif7, a Drosophila Costal2 (Cos2) homolog, is capable of interacting with the Gli proteins and is known to exert positive and negative effects on Hedgehog signaling. The Fused (Fu) homolog, which can form a complex with Kif7, Gli and and SuFu (similar to Drosophila Gli, Cos2, Su and SuFu) may also be involved in the regulation of this pathway.


Please access this pathway at NetSlim database.

If you use this pathway, please cite the following paper:
Kandasamy, K., Mohan, S. S., Raju, R., Keerthikumar, S., Kumar, G. S. S., Venugopal, A. K., Telikicherla, D., Navarro, J. D., Mathivanan, S., Pecquet, C., Gollapudi, S. K., Tattikota, S. G., Mohan, S., Padhukasahasram, H., Subbannayya, Y., Goel, R., Jacob, H. K. C., Zhong, J., Sekhar, R., Nanjappa, V., Balakrishnan, L., Subbaiah, R., Ramachandra, Y. L., Rahiman, B. A., Prasad, T. S. K., Lin, J., Houtman, J. C. D., Desiderio, S., Renauld, J., Constantinescu, S. N., Ohara, O., Hirano, T., Kubo, M., Singh, S., Khatri, P., Draghici, S., Bader, G. D., Sander, C., Leonard, W. J. and Pandey, A. (2010). NetPath: A public resource of curated signal transduction pathways.  Genome Biology . 11:R3.

Steps of the pathway (the order is not curated; it follows the arrows of the diagram):
1. PTCH2 -> SMO
2. SMO is linked to EN
3. EN -> SMO (dashed line)
4. SMO -> ARNTL (BMAL1)
5. SMO -> (GLI2, GLI1, GLI3) (dashed line)
6. PTCH1 -> SMO
7. ADRBK1 (GRK2) -> SMO
8. KIF7 -> (GLI2, GLI1, GLI3) ([19549984,19666503,19592253] have shown that N terminus end of Kif7 interacts with Gli2 by immunoprecipitation and western blotting in Cos7 cells and in NIH 3T3 cells.)
9. STK36 -> (GLI2, GLI1, GLI3)
10. STK36 -> (GLI1, GLI2, GLI3)
11. SUFU -> (GLI2, GLI1, GLI3)
12. SUFU -> SAP18
13. SUFU -> (GLI1, GLI2, GLI3)
14. SHH is linked to SHH
15. IHH is linked to IHH
16. DHH is linked to DHH
17. GLI2 is linked to GLI2
18. GLI1 is linked to GLI1

Also drawn, without a connecting line: SIN3A

Gene products (16): GRK2, SHH, IHH, GLI2, SAP18, SMO, STK36, GLI1, DHH, GLI3, SUFU, BMAL1, PTCH2, KIF7, PTCH1, SIN3A

Diagram labels: Hedgehog Signaling Pathway; LEGEND; Protein; mRNA; Enzyme complex; Protein-protein interaction; Protein-protein dissociation; Leads to through unknown mechanism; Cilia; Positive regulation of gene expression; Negative regulation of gene expression; Auto catalysis; Acetylation; Endosomes; Deacetylation; Phosphorylation; Dephosphorylation; Sumoylation; Desumoylation; Ubiquitination; Deubiquitination; Methylation; Demethylation; Palmitoylation; Proteolytic cleavage; Inhibition; Transport; Induced catalysis; Translocation; Plasma membrane; Cytoplasm; Extracellular; Endosome; Endoplasmic reticulum; Golgi apparatus; Mitochondrion; Nucleus
References:
- Kandasamy K et al. (2010) NetPath: a public resource of curated signal transduction pathways. Genome Biol. PMID 20067622